# Ferrochelatase (UniProt Q5TZY0, HMDBP09179)

Organism: Homo sapiens
Type: enzyme
General function: Involved in ferrochelatase activity
Specific function: Catalyzes the ferrous insertion into protoporphyrin IX
Domains: Ferrochelatase (PF00762)

## Associated metabolites
Formyl-CoA; Protoporphyrin IX

## Gene Ontology
Function: catalytic activity; lyase activity; ferrochelatase activity
Process: porphyrin biosynthetic process; heme biosynthetic process; porphyrin metabolic process; tetrapyrrole metabolic process; nitrogen compound metabolic process; metabolic process